A biochemical reaction

Equation
3-Sulfopyruvate + NADH + H+ <=> 3-Sulfolactate + NAD+

Compounds
  NAD+ (C00003, C21H28N7O14P2)
  NADH (C00004, C21H29N7O14P2)
  H+ (C00080, H)
  3-Sulfopyruvate (C05528, C3H4O6S)
  3-Sulfolactate (C16069, C3H6O6S)

Substrate-product pairs
  NAD+ / NADH (RC00001)
  3-Sulfopyruvate / 3-Sulfolactate (RC00031)

The reaction described above: 3-sulfolactate:NAD+ oxidoreductase
KEGG reaction R08590
